Pathway figure: Thyroid C-Cell Biology and Oncogenic Transformation
Paper: Thyroid C-Cell Biology and Oncogenic Transformation. Gilbert J. Cote, et al. Recent Results Cancer Res. ;204:1-39. PMC5640981, F3
Possible Homo sapiens genes, matched automatically to the figure's text: PDK1, GRB2, SHC1, GAB1, TSC2, TSC1, BAD, RHEB, CASP9

Caption: The figure shows the activation of RAS initiated through interaction with phosphorylated RET. As shown in , signal transduction is primarily mediated by tyrosines 1062 and 1096 through adaptor proteins GRB2m SHC1, and GAB1. The guanine nucleotide exchange factor SOS is responsible for initiated the formation of active GTP-bound RAS. Active RAS is capable of both activation of MAPK signaling through RAF or PI3K activation leading to AKT signaling. Major components of both pathways are shown with their specific outcome of regulating cellular functions indicated.
